A KEGG ortholog group

Functional classification:
- KEGG Orthology (KO) > Brite Hierarchies > Protein families: metabolism > Peptidases and inhibitors
- Enzymes > 3. Hydrolases > 3.4  Acting on peptide bonds (peptidases) > 3.4.24  Metalloendopeptidases > 3.4.24.-
- Peptidases and inhibitors > Metallo peptidases > Family M12: astacin/adamalysin family

Name of this ortholog: disintegrin and metalloproteinase domain-containing protein 12
KEGG ortholog K06835
Symbol: ADAM12
EC: 3.4.24.-

Genes in model organisms:
- Homo sapiens (human): ADAM12
- Mus musculus (house mouse): Adam12
- Rattus norvegicus (rat): Adam12
- Danio rerio (zebrafish): adam12b

References:
- Gilpin BJ et al. A novel, secreted form of human ADAM 12 (meltrin alpha) provokes myogenesis in vivo. J Biol Chem 273:157-66 (1998) PMID:9417060
- Klein T and Bischoff R. Active metalloproteases of the A Disintegrin and Metalloprotease (ADAM) family: biological function and structure. J Proteome Res 10:17-33 (2011) doi:10.1021/pr100556z
